Organism: Listeria monocytogenes serotype 4b (strain CLIP80459)

Sub-pathway: S-methyl-5-thio-alpha-D-ribose 1-phosphate from S-methyl-5'-thioadenosine (hydrolase route)
Step 1 of 2: 5'-methylthioadenosine/S-adenosylhomocysteine nucleosidase, gene mtnN (Lm4b_01504), UniProt C1KVE1, EC 3.2.2.9
  S-adenosyl-L-homocysteine + H2O = S-(5-deoxy-D-ribos-5-yl)-L-homocysteine + adenine [RHEA:17805]
  S-methyl-5'-thioadenosine + H2O = 5-(methylsulfanyl)-D-ribose + adenine [RHEA:13617]
  5'-deoxyadenosine + H2O => 5-deoxy-D-ribose + adenine [RHEA:29859]
  Evidence for the pathway: by sequence model

Pathway: L-methionine biosynthesis via salvage pathway (amino-acid biosynthesis) in Listeria monocytogenes serotype 4b (strain CLIP80459).
